MNXR175872: RXN-10938.c

Reaction: 1-PHOSPHATIDYL-1D-MYO-INOSITOL-35-BISPH + H2O = CPD-177 + phosphate
Mass and charge balanced.
EC numbers: 3.1.3.-

The same reaction in each source database:
- ModelSEED rxn21236 (RXN-10938.c): H2O + 1-PHOSPHATIDYL-1D-MYO-INOSITOL-35-BISPH = Phosphate + CPD-177
- ModelSEED rxn21237 (RXN-10938.g): H2O + 1-PHOSPHATIDYL-1D-MYO-INOSITOL-35-BISPH = Phosphate + CPD-177
- ModelSEED rxn21238 (RXN-10938.r): H2O + 1-PHOSPHATIDYL-1D-MYO-INOSITOL-35-BISPH = Phosphate + CPD-177
